Type: complex
Organism: Homo sapiens

Targets:
1. [this complex] destabilizes AQP2 by phosphorylation at Ser261. PMID 32164329

Regulator: CyclinA2/CDK18
Identifier: SIGNOR-C547
Members: CCNA2, CDK18